ZNF22: innate immunity interactions
Curated in InnateDB. Organism: Homo sapiens.

- APP interacts with ZNF22 (physical association). protein array, PMID 21832049
- ZNF22 interacts with HIST1H1C (physical association). anti tag coimmunoprecipitation, epithelial cell, embryonic kidney cell line, PMID 26186194
- ZNF22 interacts with MRPL20 (physical association). anti tag coimmunoprecipitation, epithelial cell, embryonic kidney cell line, PMID 26186194
- ZNF22 interacts with MRPL27 (physical association). anti tag coimmunoprecipitation, epithelial cell, embryonic kidney cell line, PMID 26186194
- ZNF22 interacts with MRPL30 (physical association). anti tag coimmunoprecipitation, epithelial cell, embryonic kidney cell line, PMID 26186194
- ZNF22 interacts with MRPL9 (physical association). anti tag coimmunoprecipitation, epithelial cell, embryonic kidney cell line, PMID 26186194
- ZNF22 interacts with MRPS18A (physical association). anti tag coimmunoprecipitation, epithelial cell, embryonic kidney cell line, PMID 26186194
- ZNF22 interacts with NPM1 (physical association). anti tag coimmunoprecipitation, epithelial cell, embryonic kidney cell line, PMID 26186194
- ZNF22 interacts with RPL26L1 (physical association). anti tag coimmunoprecipitation, epithelial cell, embryonic kidney cell line, PMID 26186194
- ZNF22 interacts with RPL36AL (physical association). anti tag coimmunoprecipitation, epithelial cell, embryonic kidney cell line, PMID 26186194
- ZNF22 interacts with RPS3A (physical association). anti tag coimmunoprecipitation, epithelial cell, embryonic kidney cell line, PMID 26186194
- ZNF22 interacts with SRRM1 (physical association). anti tag coimmunoprecipitation, epithelial cell, embryonic kidney cell line, PMID 26186194
- ZNF22 interacts with TRA2A (physical association). anti tag coimmunoprecipitation, epithelial cell, embryonic kidney cell line, PMID 26186194
- ZNF22 interacts with ZNF624 (physical association). anti tag coimmunoprecipitation, epithelial cell, embryonic kidney cell line, PMID 26186194
- ZNF22 interacts with ZNF808 (physical association). anti tag coimmunoprecipitation, epithelial cell, embryonic kidney cell line, PMID 26186194